Biosynthesis of TLN-1 in Micromonospora echinospora subsp. challisensis

Organism: Micromonospora echinospora subsp. challisensis (NCBI taxon 704114)
Biosynthetic class: PKS, Type II
Locus: FJ915123.1. Evidence linking the locus to the compound: Heterologous expression [doi:10.1038/s41467-025-62659-0]
Annotation: completeness unknown, quality questionable.

Compounds
TLN-1: C29H24O9, 516.1420 Da; SMILES O=C(C(C)CC)CC(C(C(O)=O)=C1O)=CC2=C1C3=CC4=C(C(O)=C3CC2)C(C5=C(C=C(O)C=C5O)C4=O)=O; structure evidence: MS/MS [doi:10.1038/s41467-025-62659-0]

References: doi:10.1038/s41467-025-62659-0